Relations of Homo sapiens DDT in Comparative Toxicogenomics Database, through Pathway Commons
Gene-to-gene relations here were derived automatically, often by joining two papers through a shared chemical. They need not mean that one gene acts on the other.

DDT has its state changed by ABCC1 [PMID 12018890, 23052202, 26598702]; AQP7 [PMID 11972053, 32406909]; AQP9 [PMID 11972053, 15336539, 16968895, 19100828, 19341753, 23563754 and 3 more]; AS3MT [PMID 28537708, 32406909]; ATOX1 [PMID 14534351, 32278528]; ATP7A [PMID 11350187, 14534351, 14985339, 15467011, 15923132, 21336677 and 5 more]; ATP7B [PMID 14534351, 16549536, 24368744, 24522273, 32278528]; CLDN3 [PMID 14534351, 23053666]; CLDN4 [PMID 14534351, 23053666]; CSF3 [PMID 22940758, 26598702]; CTSL [PMID 23968587, 32406909]; GSTO1 [PMID 16930657, 32406909]; MTHFR [PMID 14534351, 24583748]; OGA; PNP [PMID 12928150, 19248796, 32406909]; SCO1 [PMID 14534351, 21563821]; SCO2 [PMID 14534351, 21563821, 23345593]; SELENBP1 [PMID 14534351, 23720494]; SLC2A1 [PMID 17064664, 26598702]; SLC31A1 [PMID 14534351, 25594011, 32278528]; SLC31A2 [PMID 14534351, 24522273]; SLCO1B1 [PMID 16479312, 32406909]; SMIM1 [PMID 14534351, 23720494].
DDT is affected by 17beta-estradiol [PMID 23019147]; 2,2',4,4'-Tetrabromodiphenyl ether [PMID 31675489]; 2,4,6-tribromophenol [PMID 31675489]; 2,4-dibromophenyl 2,4,6-tribromophenyl ether [PMID 31675489]; 3,3',5,5'-tetrabromobisphenol A [PMID 31675489]; Arsenic Trioxide [PMID 26598702]; Bisphenol B [PMID 34186270]; Copper; O-methyleugenol [PMID 32234424]; Rosiglitazone [PMID 25572481]; aflatoxin B1 [PMID 19770486, 20106945, 22100608, 27153756]; all-trans-retinoic acid [PMID 21934132]; arsenite(3-) [PMID 32406909]; benzo[a]pyrene [PMID 20106945, 32234424]; bisphenol A [PMID 31675489]; cannabidiol [PMID 27932991]; carbamazepine [PMID 25979313]; chloropicrin [PMID 26352163]; cisplatin [PMID 27392435]; cyclosporin A [PMID 20106945]; decabromodiphenyl ether [PMID 31675489]; diallyl trisulfide [PMID 16344271]; enzyme inhibitor [PMID 23301498]; hydralazine [PMID 17183730]; isotretinoin [PMID 20436886].
DDT is affected by ivermectin [PMID 32959892]; methyl methanesulfonate [PMID 23649840]; paracetamol [PMID 29067470]; valproic acid [PMID 17183730, 25979313, 27188386, 29154799].
DDT is in a complex with G3BP1.